Reaction: ((STAT1_activated)(STAT1_activated)(PP)) <-> ((STAT1)(STAT1_activated)) + Phosphatase (SABIO-RK)

Mus musculus: enzyme, Stat1 (P42225). Source: Control mechanism of JAK/STAT signal transduction pathway (PMID 12527385).
  STAT1_activated + ((STAT1_activated)(STAT1_activated)) + ((STAT1_activated)(STAT1_activated)(PP)) => Phosphatase + STAT1_activated + ((STAT1_activated)(STAT1_activated)) + ((STAT1)(STAT1_activated)); tissue liver; unimolecular rate constant 0.003 s^-1
  STAT1_activated + ((STAT1_activated)(STAT1_activated)(PP)) + ((STAT1_activated)(STAT1_activated)(PP)) => Phosphatase + ((STAT1_activated)(STAT1_activated)) + ((STAT1)(STAT1_activated)) + STAT1_activated; tissue liver; unimolecular rate constant 0.005 s^-1